benzene 1,2-dioxygenase
Rhea reaction RHEA:13813

Enzyme classification: EC 1.14.12.3, benzene 1,2-dioxygenase
Equation: benzene + NADH + O2 + H(+) = cis-1,2-dihydrobenzene-1,2-diol + NAD(+)
Participants:
- benzene: CHEBI:16716; formula C6H6, charge 0; SMILES c1ccccc1
- NADH [NADH(2−)]: CHEBI:57945; formula C21H27N7O14P2, charge -2; SMILES NC(=O)C1=CN([C@@H]2O[C@H](COP(=O)([O-])OP(=O)([O-])OC[C@H]3O[C@@H](n4cnc5c(N)ncnc54)[C@H](O)[C@@H]3O)[C@@H](O)[C@H]2O)C=CC1
- O2 [dioxygen]: CHEBI:15379; formula O2, charge 0; SMILES O=O
- H(+) [hydron]: CHEBI:15378; formula H, charge 1; SMILES [H+]
- cis-1,2-dihydrobenzene-1,2-diol [cis-cyclohexa-3,5-diene-1,2-diol]: CHEBI:16190; formula C6H8O2, charge 0; SMILES O[C@@H]1C=CC=C[C@@H]1O
- NAD(+) [NAD(1−)]: CHEBI:57540; formula C21H26N7O14P2, charge -1; SMILES NC(=O)c1ccc[n+]([C@@H]2O[C@H](COP(=O)([O-])OP(=O)([O-])OC[C@H]3O[C@@H](n4cnc5c(N)ncnc54)[C@H](O)[C@@H]3O)[C@@H](O)[C@H]2O)c1
Reaction SMILES (left to right): C1=CC=CC=C1.NC(=O)C1=CN([C@@H]2O[C@H](COP(=O)([O-])OP(=O)([O-])OC[C@H]3O[C@@H](N4C=NC5=C4N=CN=C5N)[C@H](O)[C@@H]3O)[C@@H](O)[C@H]2O)C=CC1.O=O.[H+]>>O[C@@H]1C=CC=C[C@@H]1O.NC(=O)C1=CC=C[N+]([C@@H]2O[C@H](COP(=O)([O-])OP(=O)([O-])OC[C@H]3O[C@@H](N4C=NC5=C4N=CN=C5N)[C@H](O)[C@@H]3O)[C@@H](O)[C@H]2O)=C1
Status: approved, chemically balanced.
Gene Ontology function: GO:0018619 benzene 1,2-dioxygenase activity
Cross-references: MetaCyc BENZENE-12-DIOXYGENASE-RXN; KEGG R03543

Enzymes curated in Swiss-Prot (6 proteins, 2 organisms):
- Pseudomonas putida (Arthrobacter siderocapsulatus): bnzA, Benzene 1,2-dioxygenase subunit alpha (P0C618); bnzB, Benzene 1,2-dioxygenase subunit beta (P0C619); bedC1, Benzene 1,2-dioxygenase subunit alpha (Q07944); bedC2, Benzene 1,2-dioxygenase subunit beta (Q07945)
- Pseudomonas putida (strain ATCC 700007 / DSM 6899 / JCM 31910 / BCRC 17059 / LMG 24140 / F1): bnzB, Benzene 1,2-dioxygenase subunit beta (A5W4F1); bnzA, Benzene 1,2-dioxygenase subunit alpha (A5W4F2)

Literature: PMID:19153463
